superpathway of polyamine biosynthesis I

Source: MetaCyc pathway diagram

Processes:
1. H+ + arg <=> CO2 + agmatine
   catalysed by: SpeA; SpeA (needs or is activated by PLP [outer membrane-bounded periplasmic space], Mg2+ [outer membrane-bounded periplasmic space]) (inhibited by α-difluoromethylarginine [outer membrane-bounded periplasmic space], (E)-α-monofluoromethyldehydroarginine [outer membrane-bounded periplasmic space], α-monofluoromethylagmatine [outer membrane-bounded periplasmic space], α-monofluoromethylarginine [outer membrane-bounded periplasmic space], putrescine [outer membrane-bounded periplasmic space], α -allenylagmatine [outer membrane-bounded periplasmic space], α -ethynylagmatine [outer membrane-bounded periplasmic space], spermidine [outer membrane-bounded periplasmic space]); ADC; arginine decarboxylase; AdiA (needs or is activated by PLP) (inhibited by lys, a guanido compound, spermidine, L-ornithine, a ureido compound); pyruvoyl-dependent arginine decarboxylase (arginine decarboxylase proenzyme cleavage product α subunit, arginine decarboxylase proenzyme cleavage product β subunit)
2. agmatine + H2O => putrescine + urea
   catalysed by: SpeB; SpeB (needs or is activated by Mn2+) (inhibited by EGTA, arg, L-ornithine, EDTA); agmatinase [mitochondrion]
3. H+ + SAM => CO2 + dAdoMet
   catalysed by: b0120 (SpeDα, SpeDβ) (needs or is activated by pyruvate, Mg2+, Co2+, Ca2+, Fe3+, Fe2+, Al3+, Mn2+, Li+) (inhibited by 9-[6(RS)-C-carboxamido-5,6,7-trideoxy-β-D-ribo-octofuranosyl]-9H-purin-6-amine, dAdoMet, 9-[6(S),9-diamino-5,6,7,8,9-pentadeoxy-β-D-ribo-nonafuranosyl]-9H-purin-6-amine, ethylglyoxalbis(guanylhydrazone), phenylhydrazine, spermidine, Zn2+, 5'-(dimethylsulfonio)-5'-deoxyadenosine, 9-[6(RS)-8-diamino-5,6,7,8-tetradeoxy-β-D-ribo-octofuranosyl]-9H-purin-6-amine, borohydride, methylglyoxalbis(guanylhydrazone), 5'-(aminoiminomethyl)amino-5'-deoxyadenosine, 5'-[(3-aminopropyl)methylamino]-5'-deoxyadenosine, 5'-[(3-aminopropyl)-amino]-5'-deoxyadenosine, cyanoborohydride); S-adenosylmethionine decarboxylase; S-adenosylmethionine decarboxylase (S-adenosylmethionine decarboxylase, β chain, S-adenosylmethionine decarboxylase, α chain) (needs or is activated by putrescine) (inhibited by semicarbazide, dAdoMet, brocresine, methylglyoxalbis(guanylhydrazone)); SpeD
4. L-ornithine + H+ => CO2 + putrescine
   catalysed by: ornithine decarboxylase; Odc; SpeC (inhibited by difluoromethylornithine); SpeF (needs or is activated by GTP, GDP, PLP, pppGpp, ppGpp); SpeC (needs or is activated by GTP, PLP) (inhibited by 3-phospho-L-serine, antizyme, putrescine, L-threonine 3-O-phosphate, ppGpp, monofluoromethylornithine, O-phospho-L-tyrosine, monofluoromethylputrescine, spermidine)
5. dAdoMet + putrescine <=> spermidine + S-methyl-5'-thioadenosine + H+
   catalysed by: spermidine synthase; SpeE (inhibited by N-ethylmaleimide, S-adenosyl-1,8-diamino-3-thiooctane, dicyclohexylamine, spermidine, p-hydroxymercuribenzoate); SpeE
6. H+ + lys => CO2 + cadaverine
   catalysed by: DesA; CadA (needs or is activated by PLP) (inhibited by ppGpp, 6-aminohexanoate); BibA; L-lysine decarboxylase; lysine decarboxylase [chloroplast] (needs or is activated by Fe2+ [chloroplast], PLP [chloroplast]); Ldc (inhibited by difluoromethylornithine, DL -α-difluoromethyllysine); LdcC (needs or is activated by PLP) (inhibited by pppGpp, putrescine, ppGpp, spermidine)
7. cadaverine + dAdoMet => H+ + aminopropylcadaverine + S-methyl-5'-thioadenosine
   catalysed by: SpeE

Identifier: POLYAMSYN-PWY
